Protein: Plxna1 (plexin A1)
Species: Mus musculus
Database: PhosphoSitePlus regulatory sites
Protein type: Membrane protein, integral; Motility/polarity/chemotaxis; Receptor, misc.
UniProt: P70206

Modified sites with a known effect (1):
- Y1815 phosphorylation: KSWVERYyADIAKMP | domain Plexin_cytopl | process: cytoskeletal reorganization | note: necessary for the collapse response of commissural growth cones to SlitC | PMID 25485759
